trichostatin A (part 20 of 20)
Homo sapiens, Comparative Toxicogenomics Database, MeSH C012589

- trichostatin A inhibits the reaction [Nickel affects the expression of SVS4 mRNA] (PMID 14575637)
- trichostatin A inhibits the reaction [Nickel affects the expression of SVS6 mRNA] (PMID 14575637)
- trichostatin A inhibits the reaction [Nickel affects the expression of TCRB-J mRNA] (PMID 14575637)
- trichostatin A inhibits the reaction [Nickel affects the expression of TFAP2B mRNA] (PMID 14575637)
- [Decitabine co-treated with trichostatin A] affects the expression of TFF1 mRNA (PMID 18264725)
- [Decitabine co-treated with trichostatin A] results in increased expression of TFF1 mRNA (PMID 17533736)
- [Raloxifene Hydrochloride co-treated with trichostatin A] results in decreased expression of TFF1 mRNA (PMID 22476901)
- trichostatin A inhibits the reaction [[Raloxifene Hydrochloride co-treated with Estradiol] results in increased expression of TFF1 mRNA] (PMID 22476901)
- [Decitabine co-treated with trichostatin A] affects the methylation of TFPI2 promoter (PMID 17464989)
- [[Decitabine co-treated with trichostatin A] affects the methylation of TFPI2 promoter] which affects the expression of TFPI2 mRNA (PMID 17464989, 17464989)
- [trichostatin A co-treated with Arsenic] results in increased expression of TGFB1 protein (PMID 32735129)
- trichostatin A affects the reaction [Arsenic affects the expression of TIMP2 protein] (PMID 39617304)
- [Plant Extracts co-treated with trichostatin A] results in increased expression of TNFRSF10B protein (PMID 18709356)
- [trichostatin A co-treated with Quercetin] results in increased expression of TNFRSF10B mRNA (PMID 30958996)
- [trichostatin A co-treated with Quercetin] results in increased expression of TNFRSF10B protein (PMID 30958996)
- [Genistein co-treated with trichostatin A] results in increased expression of TNFRSF1A mRNA (PMID 22626855)
- [Genistein co-treated with trichostatin A] results in increased expression of TNFRSF1A protein (PMID 22626855)
- [Ionomycin co-treated with Phorbol Esters] promotes the reaction [trichostatin A results in increased expression of TNFSF9 mRNA] (PMID 19759901)
- mithramycin A inhibits the reaction [trichostatin A results in increased expression of TNFSF9 mRNA] (PMID 19759901)
- anacardic acid inhibits the reaction [Genistein promotes the reaction [trichostatin A results in increased acetylation of TP53 protein]] (PMID 26768552)
- Etoposide promotes the reaction [trichostatin A results in increased expression of TP53 protein] (PMID 25699604)
- [Genistein co-treated with trichostatin A] results in increased expression of TP53 protein (PMID 22626855)
- Genistein promotes the reaction [trichostatin A results in increased expression of and results in increased acetylation of TP53 protein] (PMID 26768552)
- Genistein promotes the reaction [trichostatin A results in increased expression of TP53 mRNA] (PMID 26768552)
- leptomycin B inhibits the reaction [TP53 protein results in increased susceptibility to trichostatin A] (PMID 16467109)
- pifithrin inhibits the reaction [TP53 protein results in increased susceptibility to trichostatin A] (PMID 16467109)
- TP53 protein affects the reaction [trichostatin A results in increased expression of TP63 protein alternative form] (PMID 20043870)
- TP53 protein results in increased susceptibility to trichostatin A (PMID 16467109)
- trichostatin A promotes the reaction [Etoposide results in increased expression of and results in increased acetylation of TP53 protein] (PMID 25699604)
- trichostatin A results in increased acetylation of and results in increased activity of TP53 protein (PMID 15964798)
- trichostatin A results in increased expression of and results in increased acetylation of TP53 protein (PMID 26768552)
- [[Decitabine co-treated with trichostatin A] affects the methylation of TP53INP1 promoter] which affects the expression of TP53INP1 mRNA (PMID 18803327, 18803327)
- Cycloheximide inhibits the reaction [trichostatin A results in increased expression of TP63 protein alternative form] (PMID 20043870)
- TP63 protein modified form results in increased susceptibility to trichostatin A (PMID 21527555)
- trichostatin A results in increased expression of and results in increased cleavage of and results in increased activity of TP63 protein alternative form (PMID 20043870)
- [trichostatin A results in increased expression of and results in increased cleavage of and results in increased activity of TP63 protein alternative form] which affects the susceptibility to Antineoplastic Agents (PMID 20043870)
- [trichostatin A co-treated with Decitabine] results in decreased expression of TPT1 protein (PMID 19294695)
- [Plant Extracts co-treated with trichostatin A] results in increased expression of TRADD protein (PMID 18709356)
- trichostatin A inhibits the reaction [Nickel affects the expression of TRPC6 mRNA] (PMID 14575637)
- trichostatin A inhibits the reaction [Nickel affects the expression of TSC1 mRNA] (PMID 14575637)
- benzyloxycarbonylleucyl-leucyl-leucine aldehyde inhibits the reaction [trichostatin A results in decreased expression of TYMS protein] (PMID 17172411)
- Cycloheximide inhibits the reaction [trichostatin A results in decreased expression of TYMS mRNA] (PMID 17172411)
- [trichostatin A results in decreased expression of TYMS protein] which results in increased susceptibility to Fluorouracil (PMID 17172411)
- trichostatin A inhibits the reaction [Nickel affects the expression of TYRO3 mRNA] (PMID 14575637)
- [[Decitabine co-treated with trichostatin A] affects the methylation of UCHL1 promoter] which affects the expression of UCHL1 mRNA (PMID 18666234, 18666234)
- trichostatin A inhibits the reaction [[Cadmium Chloride results in increased abundance of Cadmium] which results in decreased expression of UCHL1 protein] (PMID 33040242)
- [trichostatin A co-treated with Benzo(a)pyrene] results in increased expression of UGT1A1 mRNA (PMID 30439556)
- trichostatin A promotes the reaction [Benzo(a)pyrene results in increased expression of UGT1A1 mRNA] (PMID 30439556)
- trichostatin A inhibits the reaction [Nickel affects the expression of UNC93B1 mRNA] (PMID 14575637)
- trichostatin A inhibits the reaction [Nickel affects the expression of VAMP7 mRNA] (PMID 14575637)
- [Decitabine co-treated with trichostatin A] results in increased expression of VDR mRNA (PMID 17891453)
- [Decitabine co-treated with trichostatin A] results in increased expression of VDR protein (PMID 17891453)
- trichostatin A inhibits the reaction [Nickel affects the expression of VDR mRNA] (PMID 14575637)
- trichostatin A inhibits the reaction [Nickel affects the expression of VMN2R37 mRNA] (PMID 14575637)
- trichostatin A inhibits the reaction [Nickel affects the expression of VPS35 mRNA] (PMID 14575637)
- trichostatin A inhibits the reaction [Nickel affects the expression of WBP1 mRNA] (PMID 14575637)
- [Decitabine co-treated with trichostatin A] results in increased expression of WIF1 mRNA (PMID 17923031)
- [Decitabine co-treated with trichostatin A] affects the expression of WWOX protein (PMID 17019711)
- trichostatin A inhibits the reaction [Nickel affects the expression of XIST mRNA] (PMID 14575637)
- trichostatin A inhibits the reaction [[sodium arsenite results in increased abundance of Arsenic] which results in decreased expression of XPA mRNA] (PMID 32031413)
- trichostatin A inhibits the reaction [[sodium arsenite results in increased abundance of Arsenic] which results in decreased expression of XPA protein] (PMID 32031413)
- trichostatin A inhibits the reaction [Nickel affects the expression of ZIC3 mRNA] (PMID 14575637)
- [Decitabine co-treated with trichostatin A] affects the expression of ZMYND10 mRNA (PMID 18819746)
- [Decitabine co-treated with trichostatin A] inhibits the reaction [sodium arsenite affects the methylation of ZSCAN12 promoter] (PMID 18448484)

Effects on cell and tissue processes:
- [N-(4-(1-benzoylpiperidin-4-yl)butyl)-3-(pyridin-3-yl)acrylamide co-treated with trichostatin A] results in increased alpha-tubulin acetylation, in HEK293 Cells (PMID 24814981)
- N-(4-(1-benzoylpiperidin-4-yl)butyl)-3-(pyridin-3-yl)acrylamide inhibits the reaction [SIRT2 protein inhibits the reaction [trichostatin A results in increased alpha-tubulin acetylation]], in HEK293 Cells (PMID 24814981)
- SIRT2 protein inhibits the reaction [trichostatin A results in increased alpha-tubulin acetylation], in HEK293 Cells (PMID 24814981)
- trichostatin A results in increased alpha-tubulin acetylation, in HCT116 Cells (PMID 25699604)
- trichostatin A results in increased alpha-tubulin acetylation, in HEK293 Cells (PMID 24814981)
- [[trichostatin A co-treated with Raloxifene Hydrochloride] results in increased apoptotic process] which results in increased apoptotic body, in MCF-7 Cells (PMID 22476901)
- BCL2L1 mutant form promotes the reaction [Bortezomib promotes the reaction [trichostatin A results in increased apoptotic process]], in Pancreas, Cell Line, Tumor (PMID 16904634)
- BCL2 protein inhibits the reaction [trichostatin A results in increased apoptotic process], in Cell Line (PMID 12556448)
- [benzyloxycarbonylleucyl-leucyl-leucine aldehyde co-treated with trichostatin A] results in increased apoptotic process, in Neuroglia, Cell Line, Tumor (PMID 18445700)
- Decitabine promotes the reaction [trichostatin A results in increased apoptotic process], in Blood Cells, Tumor Cells, Cultured (PMID 18718068)
- EP300 protein affects the reaction [Quercetin promotes the reaction [trichostatin A results in increased apoptotic process]], in Lung, Cell Line, Tumor (PMID 30958996)
- EP300 protein affects the reaction [trichostatin A results in increased apoptotic process], in Lung, Cell Line, Tumor (PMID 30958996)
- Quercetin promotes the reaction [trichostatin A results in increased apoptotic process], in Lung, Cell Line, Tumor (PMID 30958996)
- talazoparib promotes the reaction [trichostatin A results in increased apoptotic process], in K562 Cells (PMID 27064363)
- TNFRSF10B protein affects the reaction [Quercetin promotes the reaction [trichostatin A results in increased apoptotic process]], in Lung, Cell Line, Tumor (PMID 30958996)
- TP53 affects the reaction [trichostatin A results in increased apoptotic process], in Cell Line (PMID 12556448)
- [trichostatin A co-treated with Oxygen deficiency] results in increased apoptotic process, in Synovial Membrane, Fibroblasts, Cells, Cultured (PMID 26509796)
- [trichostatin A co-treated with Raloxifene Hydrochloride] results in increased apoptotic process, in MCF-7 Cells (PMID 22476901)
- trichostatin A inhibits the reaction [Dexamethasone results in increased apoptotic process], in T-Lymphocytes, Cell Line, Tumor (PMID 10453071)
- trichostatin A inhibits the reaction [Diethylhexyl Phthalate results in increased apoptotic process], in Neurons, Cell Line, Tumor (PMID 25068794)
- trichostatin A inhibits the reaction [Methylmercury Compounds results in increased apoptotic process], in Cell Line, Tumor (PMID 26610923)
- trichostatin A promotes the reaction [Bortezomib results in increased apoptotic process], in Pancreas, Cell Line, Tumor (PMID 16585204, 16904634)
- [trichostatin A promotes the reaction [CASP9 protein affects the localization of BID protein]] which results in increased apoptotic process, in Cell Line (PMID 12556448)
- trichostatin A promotes the reaction [CASP9 protein results in increased apoptotic process], in Cell Line (PMID 12556448)
- trichostatin A results in increased apoptotic process, in Blood Cells, Tumor Cells, Cultured (PMID 18718068)
- trichostatin A results in increased apoptotic process, in T-Lymphocytes, Cell Line, Tumor (PMID 10453071)
- trichostatin A results in increased apoptotic process, in Cell Line (PMID 12556448)
- trichostatin A results in increased apoptotic process, in K562 Cells (PMID 27064363)
- trichostatin A results in increased apoptotic process, in Lung, Cell Line, Tumor (PMID 30958996)
- trichostatin A results in increased apoptotic process, in MCF-7 Cells (PMID 22476901)
- Decitabine promotes the reaction [[trichostatin A results in decreased susceptibility to Etoposide] which results in decreased cell death], in T-Lymphocytes, Cell Line, Tumor (PMID 27570640)
- Hydroxyurea promotes the reaction [trichostatin A results in increased cell death], in Skin, Cell Line, Tumor (PMID 17653085)
- trichostatin A inhibits the reaction [1-Methyl-4-phenylpyridinium results in increased cell death], in Cell Line, Tumor (PMID 25232110)
- trichostatin A inhibits the reaction [[Estradiol results in increased susceptibility to Doxorubicin] which results in increased cell death], in MCF-7 Cells (PMID 28323900)
- trichostatin A promotes the reaction [Cisplatin results in increased cell death], in Prostate, Cell Line, Tumor (PMID 27543423)
- trichostatin A promotes the reaction [Docetaxel results in increased cell death], in Prostate, Cell Line, Tumor (PMID 27543423)
- [trichostatin A results in decreased susceptibility to Etoposide] which results in decreased cell death, in T-Lymphocytes, Cell Line, Tumor (PMID 27570640)
- trichostatin A results in increased cell death, in Skin, Cell Line, Tumor (PMID 17653085)
- trichostatin A results in increased cell death, in HEK293 Cells (PMID 27543423)
- Decitabine promotes the reaction [trichostatin A results in increased cell differentiation], in Blood Cells, Tumor Cells, Cultured (PMID 18718068)
- trichostatin A results in increased cell differentiation, in Blood Cells, Tumor Cells, Cultured (PMID 18718068)
- anacardic acid inhibits the reaction [[Quercetin co-treated with trichostatin A] results in decreased cell growth], in Lung, Cell Line, Tumor (PMID 30958996)
- [Quercetin co-treated with trichostatin A] results in decreased cell growth, in Lung, Cell Line, Tumor (PMID 30958996)
- AKT1 protein modified form inhibits the reaction [trichostatin A inhibits the reaction [Oxygen deficiency results in increased cell migration]], in Synovial Membrane, Fibroblasts, Cells, Cultured (PMID 26509796)
- trichostatin A inhibits the reaction [Oxygen deficiency results in increased cell migration], in Synovial Membrane, Fibroblasts, Cells, Cultured (PMID 26509796)
- [Decitabine co-treated with trichostatin A] results in decreased cell population proliferation, in Lung, Tumor Cells, Cultured (PMID 18560576)
- Decitabine inhibits the reaction [trichostatin A results in decreased cell population proliferation], in Blood Cells, Tumor Cells, Cultured (PMID 18718068)
- Decitabine promotes the reaction [[trichostatin A results in decreased susceptibility to Etoposide] which results in increased cell population proliferation], in T-Lymphocytes, Cell Line, Tumor (PMID 27570640)
- MIR106B mRNA inhibits the reaction [trichostatin A results in decreased cell population proliferation], in Colon, Cell Line, Tumor (PMID 26559563)
- [trichostatin A co-treated with Cytarabine] results in decreased cell population proliferation, in Lung, Tumor Cells, Cultured (PMID 18560576)
- trichostatin A inhibits the reaction [Diethylhexyl Phthalate results in decreased cell population proliferation], in Neurons, Cell Line, Tumor (PMID 25068794)
- trichostatin A promotes the reaction [Cisplatin results in decreased cell population proliferation], in Prostate, Cell Line, Tumor (PMID 27543423)
- trichostatin A promotes the reaction [Docetaxel results in decreased cell population proliferation], in Prostate, Cell Line, Tumor (PMID 27543423)
- trichostatin A promotes the reaction [(+)-JQ1 compound results in decreased cell population proliferation], in Blood, Cell Line, Tumor (PMID 24403256)
- trichostatin A results in decreased cell population proliferation, in Blood Cells, Tumor Cells, Cultured (PMID 18718068)
- trichostatin A results in decreased cell population proliferation, in Oligodendroglia, Cells, Cultured (PMID 22927334)
- trichostatin A results in decreased cell population proliferation, in Colon, Cell Line, Tumor (PMID 26559563)
- trichostatin A results in decreased cell population proliferation, in HEK293 Cells (PMID 27543423)
- [trichostatin A results in decreased susceptibility to Etoposide] which results in increased cell population proliferation, in T-Lymphocytes, Cell Line, Tumor (PMID 27570640)
- trichostatin A affects cellular component organization, in Bone and Bones, Cell Line, Tumor (PMID 35483669)
- [ESR2 protein co-treated with trichostatin A] results in decreased cellular metabolic process, in MCF-7 Cells (PMID 22476901)
- ESR2 protein promotes the reaction [[trichostatin A co-treated with Raloxifene Hydrochloride] results in decreased cellular metabolic process], in MCF-7 Cells (PMID 22476901)
- [trichostatin A co-treated with Raloxifene Hydrochloride] inhibits the reaction [Estradiol results in increased cellular metabolic process], in MCF-7 Cells (PMID 22476901)
- [trichostatin A co-treated with Raloxifene Hydrochloride] results in decreased cellular metabolic process, in MCF-7 Cells (PMID 22476901)
- trichostatin A inhibits the reaction [Estradiol results in increased cellular metabolic process], in MCF-7 Cells (PMID 22476901)
- trichostatin A results in decreased cellular metabolic process, in MCF-7 Cells (PMID 22476901)
- trichostatin A inhibits the reaction [[sodium arsenite results in increased abundance of Arsenic] which results in increased cellular response to DNA damage stimulus], in HaCaT Cells (PMID 32031413)
- trichostatin A results in decreased double-strand break repair via nonhomologous end joining, in K562 Cells (PMID 27064363)
- trichostatin A results in decreased double-strand break repair via nonhomologous end joining, in HL-60 Cells (PMID 27064363)
- trichostatin A inhibits the reaction [hydroxyhydroquinone inhibits the reaction [Hemin results in increased hemoglobin biosynthetic process]], in K562 Cells (PMID 30327826)
- trichostatin A inhibits the reaction [hydroquinone results in decreased histone deacetylase activity], in Bone Marrow, Monocytes (PMID 27220438)
- trichostatin A results in decreased histone deacetylase activity, in Hep G2 Cells (PMID 27041069)
- trichostatin A results in decreased histone deacetylase activity, in Prostate, Cell Line, Tumor (PMID 31112703)
- trichostatin A results in decreased histone deacetylase activity, in Spleen, Cell Line (PMID 33770205)
- anacardic acid inhibits the reaction [Genistein promotes the reaction [trichostatin A results in increased histone H3 acetylation]], in Lung, Cell Line, Tumor (PMID 26768552)
- EP300 protein affects the reaction [[Quercetin co-treated with trichostatin A] results in increased histone H3 acetylation], in Lung, Cell Line, Tumor (PMID 30958996)
- Genistein promotes the reaction [trichostatin A results in increased histone H3 acetylation], in Lung, Cell Line, Tumor (PMID 26768552)
- [Quercetin co-treated with trichostatin A] results in increased histone H3 acetylation, in Lung, Cell Line, Tumor (PMID 30958996)
- trichostatin A results in increased histone H3 acetylation, in Embryonic Stem Cells (PMID 22723015)
- trichostatin A results in increased histone H3 acetylation, in Neurons, Cell Line, Tumor (PMID 25068794)
- trichostatin A results in increased histone H3 acetylation, in Lung, Cell Line, Tumor (PMID 26768552)
- trichostatin A results in increased histone H3 acetylation, in HL-60 Cells (PMID 21165570)
- trichostatin A results in increased histone H3-K14 acetylation, in Pancreas, Cell Line, Tumor (PMID 25325435)
- trichostatin A inhibits the reaction [[sodium arsenite results in increased abundance of Arsenic] which results in decreased histone H3-K18 acetylation], in HaCaT Cells (PMID 32031413)
- trichostatin A results in increased histone H3-K18 acetylation, in Pancreas, Cell Line, Tumor (PMID 25325435)
- trichostatin A results in increased histone H3-K18 acetylation, in HCT116 Cells (PMID 25699604)
- trichostatin A results in increased histone H3-K23 acetylation, in Pancreas, Cell Line, Tumor (PMID 25325435)
- trichostatin A results in increased histone H3-K56 acetylation, in HCT116 Cells (PMID 25699604)
- Etoposide inhibits the reaction [trichostatin A results in increased histone H3-K9 acetylation], in HCT116 Cells (PMID 25699604)
- trichostatin A results in increased histone H3-K9 acetylation, in Pancreas, Cell Line, Tumor (PMID 25325435)
- trichostatin A results in increased histone H3-K9 acetylation, in Bone and Bones, Cell Line, Tumor (PMID 21972037)
- trichostatin A results in increased histone H3-K9 acetylation, in HCT116 Cells (PMID 25699604)
- EP300 protein affects the reaction [[Quercetin co-treated with trichostatin A] results in increased histone H4 acetylation], in Lung, Cell Line, Tumor (PMID 30958996)
- [Quercetin co-treated with trichostatin A] results in increased histone H4 acetylation, in Lung, Cell Line, Tumor (PMID 30958996)
- trichostatin A inhibits the reaction [Methylmercury Compounds results in decreased histone H4 acetylation], in Cell Line, Tumor (PMID 26610923)
- trichostatin A results in increased histone H4 acetylation, in K562 Cells (PMID 27064363)
- trichostatin A results in increased histone H4 acetylation, in HL-60 Cells (PMID 21165570, 27064363)
- [trichostatin A co-treated with Arsenic] results in decreased histone H4-K16 acetylation, in Lymphocytes, Cells, Cultured (PMID 32735129)
- trichostatin A inhibits the reaction [Arsenic results in decreased histone H4-K16 acetylation], in Lymphocytes, Cells, Cultured (PMID 32735129)
- Etoposide inhibits the reaction [trichostatin A results in increased histone H4-K5 acetylation], in HCT116 Cells (PMID 25699604)
- trichostatin A results in increased histone H4-K5 acetylation, in HCT116 Cells (PMID 25699604)
- trichostatin A results in increased histone H4-K8 acetylation, in HCT116 Cells (PMID 25699604)
- trichostatin A affects the reaction [[[sodium arsenite results in increased abundance of Arsenic] which affects lysine-acetylated histone binding] which binds to ERCC2 promoter], in HaCaT Cells (PMID 32031413)
- trichostatin A affects the reaction [[[sodium arsenite results in increased abundance of Arsenic] which affects lysine-acetylated histone binding] which binds to ERCC4 promoter], in HaCaT Cells (PMID 32031413)
- trichostatin A affects the reaction [[[sodium arsenite results in increased abundance of Arsenic] which affects lysine-acetylated histone binding] which binds to XPA promoter], in HaCaT Cells (PMID 32031413)
- [trichostatin A co-treated with Raloxifene Hydrochloride] inhibits the reaction [[Estradiol affects mitotic cell cycle process] which results in decreased mitotic G1 phase], in MCF-7 Cells (PMID 22476901)
- trichostatin A affects negative regulation of cell population proliferation, in HCT116 Cells (PMID 23770000)
- trichostatin A affects negative regulation of cell population proliferation, in Colon, Cell Line, Tumor (PMID 23770000)
- trichostatin A results in increased negative regulation of cell population proliferation, in Bone and Bones, Cell Line, Tumor (PMID 35483669)
- trichostatin A results in increased negative regulation of mitotic cell cycle, in HCT116 Cells (PMID 23770000)
- trichostatin A results in increased negative regulation of mitotic cell cycle, in HT29 Cells (PMID 23770000)
- trichostatin A results in increased negative regulation of mitotic cell cycle, in Colon, Cell Line, Tumor (PMID 23770000)
- trichostatin A results in decreased neural crest cell migration, in Neural Stem Cells, Cell Line (PMID 26238599)
- trichostatin A inhibits the reaction [methylmercuric chloride results in decreased neuron projection development], in Embryo, Mammalian, Mesencephalon, Neurons, Cell Line, Transformed (PMID 33454822)
- trichostatin A results in decreased oligodendrocyte differentiation, in Oligodendroglia, Cells, Cultured (PMID 22927334)
- anacardic acid inhibits the reaction [Genistein promotes the reaction [trichostatin A results in increased positive regulation of apoptotic process]], in Lung, Cell Line, Tumor (PMID 26768552)
- Genistein promotes the reaction [trichostatin A results in increased positive regulation of apoptotic process], in Lung, Cell Line, Tumor (PMID 26768552)
- TP53 protein promotes the reaction [Genistein promotes the reaction [trichostatin A results in increased positive regulation of apoptotic process]], in Lung, Cell Line, Tumor (PMID 26768552)
- trichostatin A affects positive regulation of apoptotic process, in HCT116 Cells (PMID 23770000)
- trichostatin A affects positive regulation of apoptotic process, in Colon, Cell Line, Tumor (PMID 23770000)
- trichostatin A results in increased positive regulation of apoptotic process, in Lung, Cell Line, Tumor (PMID 26768552)
- trichostatin A results in increased positive regulation of apoptotic process, in Killer Cells, Natural (PMID 29301935)
- Genistein promotes the reaction [trichostatin A results in decreased positive regulation of cell population proliferation], in Lung, Cell Line, Tumor (PMID 26768552)
- TP53 protein promotes the reaction [Genistein promotes the reaction [trichostatin A results in decreased positive regulation of cell population proliferation]], in Lung, Cell Line, Tumor (PMID 26768552)
- trichostatin A promotes the reaction [Calcitriol results in decreased positive regulation of cell population proliferation], in Prostate, Cell Line, Tumor (PMID 20206692)
- trichostatin A results in decreased positive regulation of cell population proliferation, in Prostate, Cell Line, Tumor (PMID 20206692)
- trichostatin A results in decreased positive regulation of cell population proliferation, in Lung, Cell Line, Tumor (PMID 26768552)
- trichostatin A results in increased positive regulation of hippo signaling, in HEK293 Cells (PMID 23671600)
- anacardic acid inhibits the reaction [Genistein promotes the reaction [trichostatin A results in increased positive regulation of histone H4 acetylation]], in Lung, Cell Line, Tumor (PMID 26768552)
- Genistein promotes the reaction [trichostatin A results in increased positive regulation of histone H4 acetylation], in Lung, Cell Line, Tumor (PMID 26768552)
- trichostatin A results in increased positive regulation of histone H4 acetylation, in Lung, Cell Line, Tumor (PMID 26768552)
- sodium arsenite promotes the reaction [trichostatin A results in increased positive regulation of mitotic cell cycle], in Kidney, Cell Line (PMID 26008221)
- trichostatin A results in increased positive regulation of mitotic cell cycle, in Kidney, Cell Line (PMID 26008221)
- trichostatin A affects regulation of DNA-templated transcription, in Bone and Bones, Cell Line, Tumor (PMID 35483669)
- trichostatin A affects regulation of JNK cascade, in HCT116 Cells (PMID 23770000)
- [trichostatin A co-treated with Arsenic] results in increased regulatory T cell differentiation, in Lymphocytes, Cells, Cultured (PMID 32735129)
- trichostatin A inhibits the reaction [Arsenic results in increased regulatory T cell differentiation], in Lymphocytes, Cells, Cultured (PMID 32735129)
- trichostatin A results in increased response to oxidative stress, in Jurkat Cells (PMID 20543569)
